Curated chemical-gene interactions, Comparative Toxicogenomics Database
Organism: Rattus norvegicus

Interactions in context:
- UGT2B15 protein results in increased abundance of the compound (PMID 7574722)

Compound: isoborneol glucuronide (MeSH C021829)
